Possible Homo sapiens genes, matched automatically to the figure's text: TG, ANGPTL4, GPIHBP1

Caption: Molecular mechanism governing ANGPTL4-mediated TG hydrolysis. LPL monomer is linked to nANGPTL4 protein fraction, thus shifting the balance between LPL dimers and monomers towards the latter. As a consequence, LPL is inhibited and this causes the alteration of TG clearance from the plasma and uptake decrease of FFA into the peripheral tissues. The intervention of ANGPTL4 on LPL causes also the reduction of LPL affinity for GPIHBP1 protein.
Paper: Potential Role of ANGPTL4 in the Cross Talk between Metabolism and Cancer through PPAR Signaling Pathway. Laura La Paglia, et al. PPAR Res. 2017;2017:8187235. PMC5274667, F3
Pathway figure: Molecular mechanism governing ANGPTL4-mediated TG hydrolysis
